(N-acetylgalactosaminyl)5-N,N'-diacetylbacillosaminyl-diphospho-di-trans,octa-cis-undecaprenol (cpd24254) in ModelSEED biochemistry

formula C105H171N7O36P2, charge -2, mass 2169.0; SMILES CC(=O)N[C@H]1[C@H](O[C@@H]2[C@H](O)[C@@H](NC(C)=O)[C@@H](O[C@@H]3[C@H](O)[C@@H](NC(C)=O)[C@@H](O[C@@H]4[C@@H](NC(C)=O)[C@@H](OP(=O)([O-])OP(=O)([O-])OC/C=C(/C)CC/C=C(/C)CC/C=C(/C)CC/C=C(/C)CC/C=C(/C)CC/C=C(/C)CC/C=C(/C)CC/C=C(\C)CC/C=C(\C)CC/C=C(\C)CCC=C(C)C)O[C@H](C)[C@H]4NC(C)=O)O[C@@H]3CO)O[C@@H]2CO)O[C@H](CO)[C@H](O[C@H]2O[C@H](CO)[C@H](O[C@@H]3O[C@H](CO)[C@H](O)[C@H](O)[C@H]3NC(C)=O)[C@H](O)[C@H]2NC(C)=O)[C@@H]1O; InChIKey YGYQMWIRLGPSQQ-BRXZKMRRSA-L

Synonyms: (N-acetylgalactosaminyl)5-N,N'-diacetylbacillosaminyl-diphospho-tri-trans,hepta-cis-undecaprenol; N-acetylgalactosaminyl-alpha1,4-N-acetylgalactosaminyl-alpha1,4-N-acetylgalactosaminyl-alpha1,4-N-acetylgalactosaminyl-alpha1,4-N-acetylgalactosaminyl-alpha1,3-N,N'-diacetylbacillosaminyl-alpha1-diphospho-di-trans,octa-cis-undecaprenol; N-acetylgalactosaminyl-alpha1,4-N-acetylgalactosaminyl-alpha1,4-N-acetylgalactosaminyl-alpha1,4-N-acetylgalactosaminyl-alpha1,4-N-acetylgalactosaminyl-alpha1,3-N,N'-diacetylbacillosaminyl-alpha1-diphospho-tri-trans,hepta-cis-undecaprenol; [GalNAc-alpha-(1->4)]4-GalNAc-alpha-(1->3)-diNAcBac-PP-tritrans,heptacis-undecaprenol

MetaCyc CPD-14258

Formed in:
- 3 UDP-N-acetyl-D-galactosamine + (N-acetylgalactosaminyl)2-N,N'-diacetylbacillosaminyl-diphospho-di-trans,octa-cis-undecaprenol <=> 3 UDP + 3 H+ + (N-acetylgalactosaminyl)5-N,N'-diacetylbacillosaminyl-diphospho-di-trans,octa-cis-undecaprenol (rxn23526, EC 2.4.1.-)
- (N-acetylgalactosaminyl)2-N,N'-diacetylbacillosaminyl-diphospho-di-trans,octa-cis-undecaprenol + 3 UDP-GalNAc <=> 3 UDP + 3 H+ + (N-acetylgalactosaminyl)5-N,N'-diacetylbacillosaminyl-diphospho-di-trans,octa-cis-undecaprenol (rxn48088, EC 2.4.1.292)
Consumed in:
- UDP-glucose + (N-acetylgalactosaminyl)5-N,N'-diacetylbacillosaminyl-diphospho-di-trans,octa-cis-undecaprenol <=> UDP + H+ + (N-acetylgalactosaminyl)2-(glucosaminyl)N-acetylgalactosaminyl-(N-acetylgalactosaminyl)2- N,N'-diacetylbacillosaminyl-diphospho-di-trans,octa-cis-undecaprenol (rxn23527, EC 2.4.1.-, 2.4.1.293)